patellamide C precursor peptide lacking leader peptide (cpd47707) in ModelSEED biochemistry

formula C39H54N9O7R2S2, charge 1; SMILES *C(=O)[C@H](*)NC(=O)[C@@H]1CSC([C@H](Cc2ccccc2)NC(=O)[C@H]2N=C([C@@H](NC(=O)[C@@H]3CSC([C@H](C)NC(=O)[C@H]4N=C([C@@H]([NH3+])C(C)C)O[C@@H]4C)=N3)[C@@H](C)CC)O[C@@H]2C)=N1

MetaCyc CPD-22795

Formed in:
- H2O + patellamide C precursor peptide containing azoline residues <=> Peptides-holder + patellamide C precursor peptide lacking leader peptide (rxn60591)
Consumed in:
- patellamide C precursor peptide lacking leader peptide <=> N-Terminal amino acid + prepatellamide C containing thiazoline residues (rxn58034)